EC 3.2.1.147: thioglucosidase (BRENDA) (part 5 of 9)
Reaction: A thioglucoside + H2O = a sugar + a thiol

Function:
- Brassicaceae myrosinases are glycoproteins that have multiple forms with different molecular masses, number of subunits, subunit size and carbohydrate content; Brassica oleracea [Mahn 2014]
- analysis of substrate recognition and mechanism of reaction; Sinapis alba [Bhat 2019]
- broccoli myrosinase subunit has two substrate-binding sites: a catalytic site where the substrate is more related to the enzyme and the residues that hydrolyze the substrate, and a second binding site with lower affinity for the substrate that might be an inhibitory site. The molecular simulations confirm the hypothesis of substrate inhibition through a two-binding site mechanism suggested by the kinetic data; Brassica oleracea var. italica [Roman 2018]
- brown mustard (Brasiica juncea) has higher myrosinase activity than black (Brassica nigra) and yellow mustard (Sinapis alba); Sinapis alba, Brassica nigra, Brassica juncea var. juncea [Okunade 2015]
- decreased sulforaphene concentration and reduced myrosinase activity of radish root during cold storage. Postharvest conditions, even with storage of the radish roots at cold temperature, may play a key role in either the maintenance of SFE or myrosinase activity; Raphanus sativus [Lim 2015]
- glucosinolates (Gls) total contents in tubers are within the 0.0049-0.0542 mmol/g dry matter range, of which 96-99% corresponded to glucoaubrietin, i.e. 4-methoxybenzyl glucosinolate. Other less abundant Gls are glucotropaeolin and tentatively two isomers of hydroxybenzyl Gls. Identification and quantification of Gls in the different cultivars, mass spectrometric analysis; Tropaeolum tuberosum [Campos 2019]
- redox-regulated, the reduced form is more active; Lepidium latifolium [Bhat 2019]
- structure modeling; Brassica oleracea var. italica [Bhat 2019]
- the cyp79B2 cyp79B3 mutant, which has a greatly reduced level of indole glucosinolates, is more sensitive to mycotoxin fumonisin B1 (FB1); Arabidopsis thaliana [Zhao 2015]
- the enzyme is sensitive to endoglycosidase digestion; Arabidopsis thaliana [Liebminger 2012]
- three-dimensional analysis of the structure of the enzyme-myrosinase-binding protein (MBP) complex in Arabidopsis thaliana shows that the protein does not show affinity for sugar structures to link N-glycan, but a weak affinity for starch or glycolipid involved the lectin activity of the MBP family in the interaction between the myrosinase complex and other molecules; Arabidopsis thaliana [Martinez-Ballesta 2015]
- evolution (in silico three-dimensional modeling, combined with phylogenomic analysis, suggests that PYK10 represents a clade of 16 myrosinases that arose independently from the other well-documented class of six thioglucoside glucohydrolases. Phylogenomic and three-dimensional structural modeling analysis identified the presence of two independent classes of myrosinases, represented by PYK10/PEN2 and thioglucoside glucohydrolases (TGGs). Analysis of evolutionary origin of myrosinases, overview. Gene modules composed of IG modification, hydrolysis and catabolism genes may facilitate a functional differentiation among myrosinases); Arabidopsis thaliana [Nakano 2017]
- evolution (most of the MYR I clustered myrosinase genes use GC-AG intron splice donor site for intron 1 whereas TGG4, TGG5, and TGG6 of Arabidopsis thaliana (AtTGG4-6) and Arabidopsis lyrata (AlTGG4-6) genes in the MYR II cluster contain a GC-AG splice donor for intron 10. AtTGG5 also has a GC splice donor site for intron 3); Arabidopsis thaliana [Bhat 2019]
- evolution (myrosinase enzyme is encoded by a gene family that comprise three subfamilies, myrosinase A (MA), B (MB) and C (MC)); Arabidopsis thaliana, Brassica napus, Raphanus sativus, Brassica rapa subsp. pekinensis, Brassica rapa, Sinapis alba, Brassica oleracea var. alboglabra, Thellungiella [Martinez-Ballesta 2015]
- evolution (the enzyme belongs to the glycoside hydrolase family 1 and has up to 76% sequence similarity to other beta-glucosidases, phylogenetic analyses. Species-specific diversification of this gene family in insects and an independent evolution of the beetle myrosinase from other insect beta-glucosidases); Phyllotreta striolata [Beran 2014]
- evolution (the purified enzyme from Lepidum latifolium is encoded by the MYR I gene subfamily); Lepidium latifolium [Bhat 2015]
- malfunction (double haploid myrosin cell-free plants (MINELESS plants) have significantly reduced myrosinase levels and glucosinolate hydrolysis products); Brassica napus [Ahuja 2011]
- malfunction (the classic myrosinase beta-thioglucoside glucohydrolase (TGG)-deficient double mutant tgg1 tgg2, rather than atypical myrosinase-deficient mutant pen2-2, is more sensitive to the mycotoxin fumonisin B1 (FB1) than wild-type Col-0, and the elevated expression of isozyme TGG1, but not of PEN2, correlates with the decrease in indole glucosinolate (IGS), TGG-dependent IGS hydrolysis is involved in FB1-induced programmed cell death (PCD)); Arabidopsis thaliana [Zhao 2015]
- malfunction (the degradation of glucosinolates is catalyzed by thioglucosidases called myrosinases and leads by default to the formation of isothiocyanates); Arabidopsis thaliana [Kissen 2009]
- malfunction (the tgg1, single and tgg1 tgg2 double mutants show morphological changes compared to wild-type plants visible as changes in pavement cells, stomatal cells and the ultrastructure of the cuticle. Extensive metabolite analyses of leaves from tgg mutants and wild-type Arabidopsis plants show altered levels of cuticular fatty acids, fatty acid phytyl esters, glucosinolates, and indole compounds in tgg single and double mutants as compared to wild-type plants. The tgg mutations alter levels of glucosinolates. Among the nine glucosinolates detected, eight show reduced levels in the tgg1 tgg2 double mutant. Glucoerucin is the only glucosinolate that shows higher levels in tgg1 tgg2 double mutant compared to the tgg1 and tgg2 single mutants, while tgg1 and tgg2 single mutants show moderate to high levels for glucosinolates glucoiberin, glucoraphanin, glucoalyssin, glucoibarin, glucohirsutin, hexyl glucosinolate, and glucobrassicin as compared to the wild-type); Arabidopsis thaliana [Ahuja 2016]
- metabolism (metabolism of tryptophan-derived indole glucosinolate (IGS), camalexin and indol-3-acetic acid (IAA) as well as methioninederived aliphatic glucosinolate (AGS) in Arabidopsis thaliana involving the myrosinase enzymes TGG1 and PEN2, overview); Arabidopsis thaliana [Zhao 2015]
- metabolism (metabolism of tryptophan-derived indole glucosinolate (IGS), camalexin and indole-3-acetic acid (IAA) as well as methioninederived aliphatic glucosinolate (AGS) in Arabidopsis thaliana involving the myrosinase enzymes TGG1 and PEN2, overview. FB1-induced biosynthesis of glucosinolates. FB1 treatment triggers not only biosynthesis but also hydrolysis of IGS); Arabidopsis thaliana [Zhao 2015]
- metabolism (regulatory effects of abscisic acid (ABA) on glucosinolate contents and isothiocyanate formation of cabbage sprouts, overview. Cotyledon of ABA-treated sprouts represent the highest content of glucosinolates, which is 2.65 and 2.34fold of that in hypocotyl and root, respectively. The content of glucosinolates in cotyledon represents 67.52-78.71% of the total glucosinolates in cabbage sprouts, while hypocotyl and root represent 8.34-13.79% and 12.69-20.81%, respectively. Moreover, ABA increases the relative percentage of glucosinolates in hypocotyl, and fluridon increases the relative percentage of glucosinolates in root); Brassica oleracea [Wang 2015]
- physiological function (Brassica napus contains a defence system known as the glucosinolate-myrosinase system or the mustard oil bomb. The mustard oil bomb which includes myrosinase and glucosinolates is triggered by abiotic and biotic stress, resulting in the formation of toxic products such as nitriles and isothiocyanates); Brassica napus [Ahuja 2011]
- physiological function (Brassicaceae, including Arabidopsis thaliana and Brassica crop species comprise the glucosinolate-myrosinase system, in which myrosinase thioglucosidase (TGG) catalyses glucosinolate breakdown into various biologically active molecules upon tissue disruption or insect attac. The glucosinolate-myrosinase system represents a chemical-based plant defence system. A close association between chemical defence systems and physical defence barriers, represented by the cuticle, exists); Arabidopsis thaliana [Ahuja 2016]
- physiological function (PYK10, the most abundant beta-glucosidase in Arabidopsis thaliana root endoplasmic reticulum (ER) bodies, hydrolyzes indole glucosinolates (IGs) in addition to the previously reported in vitro substrate scopolin. PYK10 myrosinase reveals a functional coordination between endoplasmic reticulum bodies and glucosinolates in Arabidopsis thaliana. Variation of the myrosinase-glucosinolate system exists within individual plants. The co-expressed gene cluster of PYK10 is enriched in genes required for the production of glucosinolates. Glucosinolates are in planta substrates for PYK10 that are tightly linked to the physiological functions of ER bodies. ER bodies are potentially engaged in plant-microbe interactions via indole glucosinolate metabolism and in abiotic stress responses via coumarin metabolism); Arabidopsis thaliana [Nakano 2017]
- physiological function (adult beetles selectively accumulate glucosinolates from their food Brassicaceae plants to up to 1.75% of their body weight and express their own myrosinase, GC-MS analyses, overview. Glucosinolates of different classes accumulate at divergent rates); Phyllotreta striolata [Beran 2014]
- physiological function (classical TGG-dependent hydrolysis of indole glucosinolate (IGS) restricts FB1-induced programmed cell death (PCD). Mycotoxin fumonisin B1 (FB1) causes the accumulation of reactive oxygen species (ROS) which then leads to PCD in Arabidopsis thaliana. FB1-induced biosynthesis of glucosinolates. FB1 treatment triggers not only biosynthesis but also hydrolysis of IGS); Arabidopsis thaliana [Zhao 2015]
- physiological function (glucosinolate-myrosinase is a substrate-enzyme defense mechanism present in Brassica crops. This binary system provides the plant with an efficient system against herbivores and pathogens. Glucosinolate and myrosinase are spatially present in different cells that upon tissue disruption come together and result in the formation of a variety of hydrolysis products with diverse physicochemical and biological properties. The myrosinase-catalyzed reaction starts with cleavage of the thioglucosidic linkage resulting in release of a D-glucose and an unstable thiohydroximate-O-sulfate. The outcome of this thiohydroximate-O-sulfate has been shown to depend on the structure of the glucosinolate side chain, the presence of supplementary proteins known as specifier proteins and/or on the physiochemical condition); Lepidium sativum, Crambe hispanica subsp. abyssinica, Armoracia rusticana, Lepidium latifolium, Brassica napus, Eutrema halophilum, Arabidopsis thaliana, Carica papaya, Sinapis alba, Brassica oleracea var. italica, Raphanus sativus, Brassica juncea, Eutrema japonicum, Capparis spinosa var. ovata [Bhat 2019]
- physiological function (inhibition of Escherichia coli O157:H7 in ripening dry-fermented sausage by addition of ground mustard seed dependent on the plant charge, overview); Sinapis alba [Cordeiro 2014]
- physiological function (myrosinase TGG1 redundantly functions in abscisic acid and methyl jasmonate signaling in guard cells); Arabidopsis thaliana [Islam 2009]
- physiological function (myrosinase TGG2 redundantly functions in abscisic acid and methyl jasmonate signaling in guard cells); Arabidopsis thaliana [Islam 2009]
- physiological function (myrosinase activity is required for the formation of characteristic adducts in the endogenous DNA after homogenizing Brassicales plants); Sinapis alba [Baasanjav-Gerber 2011]
- physiological function (myrosinase and its substrates, the glucosinolates, are part of the plant's defense system); Sinapis alba [Besle 2010]
- physiological function (myrosinase catalyses the formation of isothiocyanates such as sulforaphane (from broccoli) and 4-(alpha-L-rhamnopyranosyloxy)benzyl isothiocyanate (from moringa), which are potent inducers of the cytoprotective phase-2 response in humans, by hydrolysis of their abundant glucosinolate (beta-thioglucoside N-hydroxysulfate) precursors); Raphanus sativus, Brassica oleracea, Sinapis alba, Moringa oleifera [Wade 2015a]
- physiological function (myrosinase catalyses the formation of isothiocyanates such as sulforaphane (from broccoli) and 4-(alpha-L-rhamnopyranosyloxy)benzyl isothiocyanate (from moringa), which are potent inducers of the cytoprotective phase-2 response in humans, by hydrolysis of their abundant glucosinolate (beta-thioglucoside N-hydroxysulphate) precursors); Sinapis alba, Moringa oleifera, Brassica oleracea var. italica [Wade 2015b]
- physiological function (myrosinase catalyses the formation of isothiocyanates such as sulforaphane (from broccoli) and 4-(alpha-L-rhamnopyranosyloxy)benzyl isothiocyanate (from moringa), which are potent inducers of the cytoprotective phase-2 response in humans, by hydrolysis of their abundant glucosinolate (beta-thioglucoside N-hydroxysulphate) precursors. Myrosinase binding proteins and/or myrosinase-associated proteins are critical parts of the myrosinase complex, and are required for full enzyme activity); Raphanus sativus [Wade 2015b]
- physiological function (myrosinase is part of the plant chemical defense system (glucosinolate-myrosinase system). Upon tissue disruption, bioactivation of glucosinolates is initiated, i.e. myrosinases get access to their glucosinolate substrates, and glucosinolate hydrolysis results in the formation of toxic isothiocyanates and other biologically active products); Arabidopsis thaliana, Sinapis alba, Tropaeolum majus, Sinapis arvensis, Arabis hirsuta, Arabis soyeri [Winde 2011]
- physiological function (myrosinase-catalysed release of toxic and bioactive compounds such as isothiocyanates, upon activation or tissue damage, play a role in the plant defense system); Brassica napus [Borgen 2010]
- physiological function (plant myrosinase, is an enzyme found in Brassicaceae family with an essential role on the glucosinolates conversion to isothiocyanates. Myrosinase is an enzyme found in all glucosinolate-containing Brassicaceae family (cabbage, brussels sprout, radish, turnip, water cress, and mustard). All isoenzymes of myrosinases are observed to catalyze the hydrolysis of glucosinolates, into D-glucose and an aglucone. The latter compounds are spontaneously converted into isothiocyanates or indoles depending on the side chain, which are the biologically active forms of glucosinolates. The enzyme is part of the glucosinolate-myrosinase system that is a defense machinery against both biotic and abiotic stress where glucosinolates are modulated to respond to different environmental factors, i.e. pathogens/endophytic fungi, heat, water, salt and pressure stresses, overiew); Raphanus sativus, Brassica rapa subsp. pekinensis, Brassica rapa, Sinapis alba, Brassica oleracea var. alboglabra [Martinez-Ballesta 2015]
- physiological function (plant myrosinase, is an enzyme found in Brassicaceae family with an essential role on the glucosinolates conversion to isothiocyanates. Myrosinase is an enzyme found in all glucosinolate-containing Brassicaceae family (cabbage, brussels sprout, radish, turnip, water cress, and mustard). All isoenzymes of myrosinases are observed to catalyze the hydrolysis of glucosinolates, into D-glucose and an aglucone. The latter compounds are spontaneously converted into isothiocyanates or indoles depending on the side chain, which are the biologically active forms of glucosinolates. The enzyme is part of the glucosinolate-myrosinase system that is a defense machinery against both biotic and abiotic stress where glucosinolates are modulated to respond to different environmental factors, i.e. pathogens/endophytic fungi, heat, water, salt and pressure stresses, overiew. A clear genotype and plant developmental stage-dependence is associated to the correspondence between glucosinolates content and myrosinase activity in Thellungiella); Thellungiella [Martinez-Ballesta 2015]
- physiological function (plant myrosinase, is an enzyme found in Brassicaceae family with an essential role on the glucosinolates conversion to isothiocyanates. Myrosinase is an enzyme found in all glucosinolate-containing Brassicaceae family (cabbage, brussels sprout, radish, turnip, water cress, and mustard). All isoenzymes of myrosinases are observed to catalyze the hydrolysis of glucosinolates, into D-glucose and an aglucone. The latter compounds are spontaneously converted into isothiocyanates or indoles depending on the side chain, which are the biologically active forms of glucosinolates. The enzyme is part of the glucosinolate-myrosinase system that is a defense machinery against both biotic and abiotic stress where glucosinolates are modulated to respond to different environmental factors, i.e. pathogens/endophytic fungi, heat, water, salt and pressure stresses, overiew. Other proteins can interact with the myrosinase forming myrosinase-binding proteins (MBPs) and myrosinase associated proteins (MyAP). They have been identified as complexes contributing to the plant defense system in different Brassica species such as Brassica napus or Arabidopsis thaliana. Potential N-linked sugar binding sites of the myrosinase are implicated in the binding of MBP); Brassica napus [Martinez-Ballesta 2015]
- physiological function (plant myrosinase, is an enzyme found in Brassicaceae family with an essential role on the glucosinolates conversion to isothiocyanates. Myrosinase is an enzyme found in all glucosinolate-containing Brassicaceae family (cabbage, brussels sprout, radish, turnip, water cress, and mustard). All isoenzymes of myrosinases are observed to catalyze the hydrolysis of glucosinolates, into D-glucose and an aglucone. The latter compounds are spontaneously converted into isothiocyanates or indoles depending on the side chain, which are the biologically active forms of glucosinolates. The enzyme is part of the glucosinolate-myrosinase system that is a defense machinery against both biotic and abiotic stress where glucosinolates are modulated to respond to different environmental factors, i.e. pathogens/endophytic fungi, heat, water, salt and pressure stresses, overview. Other proteins can interact with the myrosinase forming myrosinase-binding proteins (MBPs) and myrosinase associated proteins (MyAP). They have been identified as complexes contributing to the plant defense system in different Brassica species such as Brassica napus or Arabidopsis thaliana. Three-dimensional analysis of the structure of this complex shows that the protein does not show affinity for sugar structures to link N-glycan, but a weak affinity for starch or glycolipid involved the lectin activity of the MBP family in the interaction between the myrosinase complex and other molecules. Important role of the myrosinase activity in guard cells of Arabidopsis plants. Water stress increases abscisic acid levels that enhance glucosinolates delivery from the vacuole, myrosinase activity or its substrate affinity. Hydrolyzed products of glucosinolates may induce inward K+-channel activity resulting in stomata closure); Arabidopsis thaliana [Martinez-Ballesta 2015]
- physiological function (the cabbage stem flea beetle (Psylliodes chrysocephala) is a key pest of oilseed rape in Europe, and is specialized to feed on Brassicaceae plants armed with the glucosinolate-myrosinase defense system, e.g. Brassica rapa, Sinapis alba, or Arabidopsis thaliana. Upon tissue damage, the beta-thioglucosidase enzyme myrosinase hydrolyzes glucosinolates (GLS) to form toxic isothiocyanates (ITCs) which deter non-adapted herbivores. Feeding damage usually causes rapid enzymatic breakdown of GLS to toxic ITCs in the insect gut. Metabolites derived from 4-methylsulfinylbutyl isothiocyanate in feces of Psylloides chrysocephala, feces extracts of beetles that have fed on detached leaves of different Arabidopsis thaliana genotypes, overview. Psylloides chrysocephala partially detoxifies ITCs by conjugation with glutathione via the conserved mercapturic acid pathway, and can largely prevent GLS hydrolysis in ingested plant tissue by sequestration and desulfation. Psylloides chrysocephala selectively sequester GLS from their host plants and store these throughout their life cycle. In addition, Psylloides chrysocephala metabolizes GLS to desulfo-GLS, which implies the evolution of GLS sulfatase activity in this specialist); Psylliodes chrysocephala [Beran 2018]
- physiological function (the enzyme is a redox-regulated isoform of myrosinase. Myrosinase is involved in the hydrolysis of glucosinolates to isothiocyanates, nitriles, and thiocyanates that are responsible for various ecological and health benefits. The thiol-regulated kinetic behavior of the myrosinase isozyme from Lepidium latifolium signifies the enzyme's strategy to fine-tune its activity in different redox environments, thus regulating its biological effects. A responsive glucosinolate-myrosinase system in this plant seems possible owing to its high glucosinolate content); Lepidium latifolium [Bhat 2015]
- physiological function (the enzyme is involved in the decomposition of glucosinolates produced by Armoracia rusticana roots to defend against enodphytic fungi. The detected minor glucosinolates include aliphatic (gluconapin, glucocochlearin), thiomethylalkyl (glucoiberin), and indolic (glucobrassicin) types as well); Fusarium oxysporum, Macrophomina phaseolina, Setophoma terrestris, Paraphoma radicina [Szuecs 2018]
- physiological function (the enzyme is part of the glucosinolate-myrosinase defense system, physiological role of glucosinolate induction and enzyme induction, overview); Arabidopsis thaliana, Brassica napus, Raphanus sativus, Brassica oleracea, Brassica rapa subsp. oleifera, Brassica rapa, Carica papaya, Sinapis alba, Tropaeolum majus, Brassica juncea, Brassica nigra, Raphanus raphanistrum, Athalia rosae, Lepidium virginicum [Textor 2009]
- physiological function (the myrosinase-catalyzed reaction starts with cleavage of the thioglucosidic linkage resulting in release of a D-glucose and an unstable thiohydroximate-O-sulfate. The outcome of this thiohydroximate-O-sulfate has been shown to depend on the structure of the glucosinolate side chain); Aspergillus niger, Enterobacter cloacae, Aspergillus sydowii, Enterococcus casseliflavus, Brevicoryne brassicae, Ligilactobacillus agilis [Bhat 2019]
- physiological function enzyme reaction products of glucosinolate hydrolysis, especially sulforaphane, i.e. 1-isothiocyanato-4-methylsulfinyl butane, are involved in the anticarcinogenic effects of broccoli; Brassica oleracea [Zhu 2010]
- physiological function glucoraphanin from broccoli and its sprouts and seeds is a water soluble and relatively inert precursor of sulforaphane, the reactive isothiocyanate that is formed by the activity of myrosinase and potently inhibits neoplastic cellular processes. It prevents a number of disease states in humans; Brassica oleracea var. italica [Fahey 2015]

Expression:
- the enzyme is not induced by herbivore attack with Pieris rapae, overview; Lepidium virginicum [Textor 2009]
- the enzyme is not induced by phytohormones jasmonic acid and salicylate; Brassica nigra [Textor 2009]
- down-regulated (inhibition of the glucosinolate-myrosinase system is observed when oxalic acid with a pH of 3.0 or below is used); Brassica napus [Rahmanpour 2010]
- down-regulated (myrosinase activity in leaves of significantly decreases when Nakajimana leaves are heated over 70°C); Brassica rapa [Kato 2011]
- down-regulated (significant losses of myrosinase activity are observed during the post-harvest drying stage); Lepidium meyenii [Yabar 2011]
- down-regulated (the cultivars with the highest vitamin C content have the lowest myrosinase activity); Brassica oleracea var. capitata [Penas 2011]
- up-regulated (TGG1 transcript levels are higher in leaves of mns1 mns2 mns3 plants); Arabidopsis thaliana [Liebminger 2012]
- up-regulated (at harvest, myrosinase activity considerably increases in the yellow and red hypocotyls compared to the black ecotype); Lepidium meyenii [Yabar 2011]
- up-regulated (cabbage cultivars grown in the northern area of Spain with low temperatures and radiation lead to higher mean values of myrosinase activity); Brassica oleracea var. capitata [Penas 2011]
- up-regulated (in crushed heat-treated leaves of Nakajimana (70°C for 30 s), myrosinase activity increases 4fold); Brassica rapa [Kato 2011]
- up-regulated (in the halophyte Thellungiella salt stress enhances myrosinase activity during the vegetative phase in the rosette leaves, with no relation between the changes in glucosinolate content and myrosinase activity in the roots); Thellungiella [Martinez-Ballesta 2015]
- up-regulated (the enzyme is induced by herbivore attack, e.g. by Pieris rapae, the kind of herbivore determines the product formed from glucosinolates, overview); Raphanus sativus, Raphanus raphanistrum [Textor 2009]
- up-regulated (the enzyme is induced by herbovore attack, the kind of herbivore determines the product formed from glucosinolates, overview); Athalia rosae [Textor 2009]
- up-regulated (the enzyme is induced by mechanical wounding, and by herbivore attack, e.g. by Pieris brassicae or Pieris rapae, but not by Delia radicum, the kind of herbivore determines the product formed from glucosinolates, overview); Brassica nigra [Textor 2009]
- up-regulated (the enzyme is induced by mechanical wounding, and by herbivore attack, e.g. through Spodoptera frugiperda or Athalia rosae, the kind of herbivore determines the product formed from glucosinolates, overview); Sinapis alba [Textor 2009]
- up-regulated (the enzyme is induced by mechanical wounding, phytohormone jasmonic acid, and by herbivore attack, e.g. by Phaedon cochleariae, but not by Plutella xylostella, the kind of herbivore determines the product formed from glucosinolates, overview); Brassica rapa [Textor 2009]
- up-regulated (the enzyme is induced by mechanical wounding, phytohormones jasmonic acid and salicylate, and by herbivore attack, e.g. by Delia floralis, Phyllotreta cruciferae, Plutella xylostella, and Psylliodes chrysocephala, the kind of herbivore determines the product formed from glucosinolates, overview); Brassica napus [Textor 2009]
- up-regulated (the enzyme is induced by phytohormone jasmonic acid and methyljasmonic acid, and by herbivore attack, e.g. by Brevicoryne brassicae, Myzus persicae, Spodoptera exigua, and Plutella xylostella, but not by Pieris rapae, the kind of herbivore determines the product formed from glucosinolates, overview); Arabidopsis thaliana [Textor 2009]
- up-regulated (the enzyme is induced by phytohormone jasmonic acid and methyljasmonic acid, by mechanical wounding, and by herbivore attack, e.g. by Athalia rosae, the kind of herbivore determines the product formed from glucosinolates, overview); Brassica juncea [Textor 2009]
- up-regulated (the enzyme is induced by phytohormone jasmonic acid, overview); Brassica rapa subsp. oleifera [Textor 2009]
- up-regulated (the enzyme is induced by phytohormones jasmonic acid and salicylate, and by herbivore attack, e.g. by Plutella xylostella, Myzus persicae, and Pieris rapae, but not by nematodes and earthworms or Delia radicum and Delia floralis, the kind of herbivore determines the product formed from glucosinolates, overview); Brassica oleracea [Textor 2009]
- up-regulated (the enzyme is induced by phytohormones jasmonic acid and salicylate, overview); Carica papaya [Textor 2009]
- up-regulated (the enzyme is induced by phytohormones, such as jasmonic acid and salicylate, overview); Tropaeolum majus [Textor 2009]
- up-regulated (the glucosinolate-myrosinase system is activated in the presence of oxalic acid at pH 4.0-7.0); Brassica napus [Rahmanpour 2010]
- up-regulated (water stress increases abscisic acid levels that enhanced glucosinolates delivery from the vacuole, myrosinase activity or its substrate affinity); Arabidopsis thaliana [Martinez-Ballesta 2015]

References:
[Besle 2010] Besle, A.; Brazzolotto, X.; Tatibouet, A.; Cerniauskaite, D.; Gallienne, E.; Rollin, P.; Burmeister, W.P. A micromolar O-sulfated thiohydroximate inhibitor bound to plant myrosinase (2010), Acta Crystallogr. Sect. F, 66, 152-155.
[Zhu 2010] Zhu, N.; Soendergaard, M.; Jeffery, E.H.; Lai, R.H. The impact of loss of myrosinase on the bioactivity of broccoli products in F344 rats (2010), J. Agric. Food Chem., 58, 1558-1563.
[Kissen 2009] Kissen, R.; Bones, A.M. Nitrile-specifier proteins involved in glucosinolate hydrolysis in Arabidopsis thaliana (2009), J. Biol. Chem., 284, 12057-12070.
[Borgen 2010] Borgen, B.H.; Thangstad, O.P.; Ahuja, I.; Rossiter, J.T.; Bones, A.M. Removing the mustard oil bomb from seeds: transgenic ablation of myrosin cells in oilseed rape (Brassica napus) produces MINELESS seeds (2010), J. Exp. Bot., 61, 1683-1697.
[Textor 2009] Textor, S.; Gershenzon, J. Herbivore induction of the glucosinolate-myrosinase defense system: major trends, biochemical bases and ecological significance (2009), Phytochem. Rev., 8, 149-170.
[Islam 2009] Islam, M.M.; Tani, C.; Watanabe-Sugimoto, M.; Uraji, M.; Jahan, M.S.; Masuda, C.; Nakamura, Y.; Mori, I.C.; Murata, Y. Myrosinases, TGG1 and TGG2, redundantly function in ABA and MeJA signaling in Arabidopsis guard cells (2009), Plant Cell Physiol., 50, 1171-1175.
[Rahmanpour 2010] Rahmanpour, S.; Backhouse, D.; Nonhebel, H. Reaction of glucosinolate-myrosinase defence system in Brassica plants to pathogenicity factor of Sclerotinia sclerotiorum (2010), Eur. J. Plant Pathol., 128, 429-433.
[Yabar 2011] Yabar, E.; Pedreschi, R.; Chirinos, R.; Campos, D. Glucosinolate content and myrosinase activity evolution in three maca (Lepidium meyenii Walp.) ecotypes during preharvest, harvest and postharvest drying (2011), Food Chem., 127, 1576-1583.
[Kato 2011] Kato, M.; Imayoshi, Y.; Iwabuchi, H.; Shimomura, K. Kinetic changes in glucosinolate-derived volatiles by heat-treatment and myrosinase activity in Nakajimana (Brassica rapa L. cv. Nakajimana) (2011), J. Agric. Food Chem., 59, 11034-11039.
[Penas 2011] Penas, E.; Frias, J.; Martinez-Villaluenga, C.; Vidal-Valverde, C. Bioactive compounds, myrosinase activity, and antioxidant capacity of white cabbages grown in different locations of Spain (2011), J. Agric. Food Chem., 59, 3772-3779.
[Ahuja 2011] Ahuja, I.; Borgen, B.H.; Hansen, M.; Honne, B.I.; Mueller, C.; Rohloff, J.; Rossiter, J.T.; Bones, A.M. Oilseed rape seeds with ablated defence cells of the glucosinolate-myrosinase system. Production and characteristics of double haploid MINELESS plants of Brassica napus L. (2011), J. Exp. Bot., 62, 4975-4993.
[Baasanjav-Gerber 2011] Baasanjav-Gerber, C.; Monien, B.H.; Mewis, I.; Schreiner, M.; Barillari, J.; Iori, R.; Glatt, H. Identification of glucosinolate congeners able to form DNA adducts and to induce mutations upon activation by myrosinase (2011), Mol. Nutr. Food Res., 55, 783-792.
[Winde 2011] Winde, I.; Wittstock, U. Insect herbivore counteradaptations to the plant glucosinolate-myrosinase system (2011), Phytochemistry, 72, 1566-1575.
[Cordeiro 2014] Cordeiro, R.P.; Wu, C.; Holley, R.A. Contribution of endogenous plant myrosinase to the antimicrobial activity of deodorized mustard against Escherichia coli O157:H7 in fermented dry sausage (2014), Int. J. Food Microbiol., 189, 132-138.
[Mahn 2014] Mahn, A.; Angulo, A.; Cabanas, F. Purification and characterization of broccoli (Brassica oleracea var. italica) myrosinase (beta-thioglucosidase glucohydrolase) (2014), J. Agric. Food Chem., 62, 11666-11671.
[Wade 2015a] Wade, K.L.; Ito, Y.; Ramarathnam, A.; Holtzclaw, W.D.; Fahey, J.W. Purification of active myrosinase from plants by aqueous two-phase counter-current chromatography (2015), Phytochem. Anal., 26, 47-53.
[Liebminger 2012] Liebminger, E.; Grass, J.; Jez, J.; Neumann, L.; Altmann, F.; Strasser, R. Myrosinases TGG1 and TGG2 from Arabidopsis thaliana contain exclusively oligomannosidic N-glycans (2012), Phytochemistry, 84, 24-30.
[Lim 2015] Lim, S.; Lee, E.; Kim, J. Decreased sulforaphene concentration and reduced myrosinase activity of radish (Raphanus sativus L.) root during cold storage (2015), Postharvest Biol. Technol., 100, 219-225.
[Beran 2014] Beran, F.; Pauchet, Y.; Kunert, G.; Reichelt, M.; Wielsch, N.; Vogel, H.; Reinecke, A.; Svatos, A.; Mewis, I.; Schmid, D.; Ramasamy, S.; Ulrichs, C.; Hansson, B.S.; Gershenzon, J.; Heckel, D.G. Phyllotreta striolata flea beetles use host plant defense compounds to create their own glucosinolate-myrosinase system (2014), Proc. Natl. Acad. Sci. USA, 111, 7349-7354.
[Szuecs 2018] Szuecs, Z.; Plaszko, T.; Cziaky, Z.; Kiss-Szikszai, A.; Emri, T.; Bertoti, R.; Sinka, L.T.; Vasas, G.; Gonda, S. Endophytic fungi from the roots of horseradish (Armoracia rusticana) and their interactions with the defensive metabolites of the glucosinolate - myrosinase - isothiocyanate system (2018), BMC Plant Biol., 18, 85 .
[Bhat 2019] Bhat, R.; Vyas, D. Myrosinase insights on structural, catalytic, regulatory, and environmental interactions (2019), Crit. Rev. Biotechnol., 39, 508-523 .
[Okunade 2015] Okunade, O.A.; Ghawi, S.K.; Methven, L.; Niranjan, K. Thermal and pressure stability of myrosinase enzymes from black mustard (Brassica nigra L. W.D.J. Koch. var. nigra), brown mustard (Brassica juncea L. Czern. var. juncea) and yellow mustard (Sinapsis alba L. subsp. maire) seeds (2015), Food Chem., 187, 485-490 .
[Roman 2018] Roman, J.; Castillo, A.; Cottet, L.; Mahn, A. Kinetic and structural study of broccoli myrosinase and its interaction with different glucosinolates (2018), Food Chem., 254, 87-94 .
[Beran 2018] Beran, F.; Sporer, T.; Paetz, C.; Ahn, S.J.; Betzin, F.; Kunert, G.; Shekhov, A.; Vassao, D.G.; Bartram, S.; Lorenz, S.; Reichelt, M. One pathway is not enough the cabbage stem flea beetle Psylliodes chrysocephala uses multiple strategies to overcome the glucosinolate-myrosinase defense in its host plants (2018), Front. Plant Sci., 9, 1754 .
[Wang 2015] Wang, Z.; Yang, R.; Guo, L.; Fang, M.; Zhou, Y.; Gu, Z. Effects of abscisic acid on glucosinolate content, isothiocyanate formation and myrosinase activity in cabbage sprouts (2015), Int. J. Food Sci. Technol., 50, 1839-1846 .
[Campos 2019] Campos, D.; Aguilar-Galvez, A.; Garcixada-Rios, D.; Chirinos, R.; Limaymanta, E.; Pedreschi, R. Postharvest storage and cooking techniques affect the stability of glucosinolates and myrosinase activity of Andean mashua tubers (Tropaeolum tuberosum) (2019), Int. J. Food Sci. Technol., 54, 2387-2395 .
[Bhat 2015] Bhat, R.; Kaur, T.; Khajuria, M.; Vyas, R.; Vyas, D. Purification and characterization of a novel redox-regulated isoform of myrosinase (beta-thioglucoside glucohydrolase) from Lepidium latifolium L. (2015), J. Agric. Food Chem., 63, 10218-10226 .
[Wade 2015b] Wade, K.; Ito, Y.; Ramarathnam, A.; Holtzclaw, W.; Faheya, J. Purification of active myrosinase from plants by aqueous two-phase counter-current chromatography (2015), Phytochem. Anal., 26, 47-53 .
[Martinez-Ballesta 2015] Martinez-Ballesta, M.; Carvajal, M. Myrosinase in Brassicaceae the most important issue for glucosinolate turnover and food quality (2015), Phytochem. Rev., 14, 1045-1051 .
[Zhao 2015] Zhao, Y.; Wang, J.; Liu, Y.; Miao, H.; Cai, C.; Shao, Z.; Guo, R.; Sun, B.; Jia, C.; Zhang, L.; Gigolashvili, T.; Wang, Q. Classic myrosinase-dependent degradation of indole glucosinolate attenuates fumonisin B1-induced programmed cell death in Arabidopsis (2015), Plant J., 81, 920-933 .
[Nakano 2017] Nakano, R.T.; Pislewska-Bednarek, M.; Yamada, K.; Edger, P.P.; Miyahara, M.; Kondo, M.; Boettcher, C.; Mori, M.; Nishimura, M.; Schulze-Lefert, P.; Hara-Nishimura, I.; Bednarek, P. PYK10 myrosinase reveals a functional coordination between endoplasmic reticulum bodies and glucosinolates in Arabidopsis thaliana (2017), Plant J., 89, 204-220 .
[Fahey 2015] Fahey, J.W.; Holtzclaw, W.D.; Wehage, S.L.; Wade, K.L.; Stephenson, K.K.; Talalay, P. Sulforaphane bioavailability from glucoraphanin-rich broccoli control by active endogenous myrosinase (2015), PLoS ONE, 10, e0140963 .
[Ahuja 2016] Ahuja, I.; de Vos, R.C.; Rohloff, J.; Stoopen, G.M.; Halle, K.K.; Ahmad, S.J.; Hoang, L.; Hall, R.D.; Bones, A.M. Arabidopsis myrosinases link the glucosinolate-myrosinase system and the cuticle (2016), Sci. Rep., 6, 38990 .